ModelSEED model template for Gram-negative bacteria, version 7. Each reaction is followed by the functional roles that bring it into a model.

O2 + Linoleate => 13(S)-HPODE (rxn02590; conditional)
Linoleate <=> (9Z,11E)-Octadecadienoic acid (rxn02591; conditional)
O2 + Linoleate => (9Z,12Z)-(11S)-11-Hydroperoxyoctadeca-9,12-dienoate (rxn03984; conditional)
NADPH + O2 + H+ + Linoleate => H2O + NADP + 9(10)-EpOME (rxn04861; conditional)
H2O + 9(10)-EpOME <=> 9,10-DHOA (rxn04925; conditional)
NADPH + O2 + H+ + Linoleate => H2O + NADP + 12(13)-EpOME (rxn04862; conditional)
H2O + 12(13)-EpOME <=> 12,13-DHOA (rxn04924; conditional)
O2 + Linoleate => 9(S)-HPOD (rxn04863; conditional)
NAD + 13(S)-HODE <=> NADH + H+ + 13-KODE (rxn04864; gapfilling)
O2 + Linoleate => 8(R)-HPODE (rxn04867; conditional)
8(R)-HPODE <=> (7S,8S)-DiHODE (rxn04868; conditional)

Name of this pathway: Linoleic acid metabolism